neuromast morphogenesis enabled by emx2 Dre and vangl2 Dre
GO-CAM causal activity model. Organism: Danio rerio.
Gene products: emx2, vangl2

Activities:
1. activity of vangl2 [mutant phenotype: PMID 33377867]
   is causally upstream of or within neuromast development [mutant phenotype: PMID 33377867]

2. activity of emx2 [mutant phenotype: PMID 33377867]
   is causally upstream of or within neuromast hair cell morphogenesis [mutant phenotype: PMID 33377867]